MNXR173080: 1-O-sinapoyl-beta-D-glucose:1-O-sinapoyl-beta-D-glucose 1-O-sinapoyltransferase

Reaction: 2 1-O-(trans-sinapoyl)-beta-D-glucose (MNXM1106720) = beta-D-glucose (MNXM1364060) + 1,2-di-O-sinapoyl beta-D-glucose (MNXM4216)
Mass and charge balanced.
Compounds:
- 1-O-(trans-sinapoyl)-beta-D-glucose (MNXM1106720; chebi:16546), C17H22O10, charge 0, SMILES COC1=CC(/C=C/C(=O)O[C@@H]2O[C@H](CO)[C@@H](O)[C@H](O)[C@H]2O)=CC(OC)=C1O
- beta-D-glucose (MNXM1364060; chebi:15903), C6H12O6, charge 0, SMILES OC[C@H]1O[C@@H](O)[C@H](O)[C@@H](O)[C@@H]1O
- 1,2-di-O-sinapoyl beta-D-glucose (MNXM4216; chebi:27993), C28H32O14, charge 0, SMILES COC1=CC(/C=C/C(=O)O[C@@H]2O[C@H](CO)[C@@H](O)[C@H](O)[C@H]2OC(=O)/C=C/C2=CC(OC)=C(O)C(OC)=C2)=CC(OC)=C1O
EC numbers: 2.3.1.103 (sinapoylglucose--sinapoylglucose O-sinapoyltransferase)

The same reaction in each source database:
- ModelSEED rxn15014 (1-O-sinapoyl-beta-D-glucose:1-O-sinapoyl-beta-D-glucose 1-O-sinapoyltransferase; 1-(hydroxycinnamoyl)-glucose:1-(hydroxycinnamoyl)-glucose hydroxycinnamoyltransferase; 1-O-(4-hydroxy-3,5-dimethoxycinnamoyl)-beta-D-glucoside:1-O-(4-hydroxy-3,5-dimethoxycinnamoyl-beta-D-glucoside 1-O-sinapoyltransferase; R00063; hydroxycinnamoylglucose-hydroxycinnamoylglucose hydroxycinnamoyltransferase; sinapoylglucose-sinapoylglucose O-sinapoyltransferase): 2 1-O-Sinapoyl-beta-D-glucose = beta-D-Glucose + 1,2-Bis-O-sinapoyl-beta-D-glucoside
